Pentose phosphate pathway in Escherichia coli (strain K12 / MC4100 / BW2952)

Class: Carbohydrate degradation

Sub-pathway: D-ribose 5-phosphate from D-ribulose 5-phosphate (non-oxidative stage)
Step 1 of 1: Ribose-5-phosphate isomerase A, gene rpiA (BWG_2638), UniProt C5A0I5, EC 5.3.1.6
  aldehydo-D-ribose 5-phosphate = D-ribulose 5-phosphate [RHEA:14657]
  Function: Catalyzes the reversible conversion of ribose-5-phosphate to ribulose 5-phosphate.
  Evidence for the pathway: by sequence model

Sub-pathway: D-ribulose 5-phosphate from D-glucose 6-phosphate (oxidative stage)
Step 2 of 3: 6-phosphogluconolactonase, gene pgl (BWG_0619), UniProt C4ZXT8, EC 3.1.1.31
  6-phospho-D-glucono-1,5-lactone + H2O = 6-phospho-D-gluconate + H(+) [RHEA:12556]
  Function: Catalyzes the hydrolysis of 6-phosphogluconolactone to 6-phosphogluconate.
  Evidence for the pathway: by sequence model
